HK2 (hexokinase 2)
Signalling relations curated in SPIKE. Organism: Homo sapiens.

Upstream: HIF-1 activates (+) HK2 by transcription regulation [Hirota 2002, PMID 14517667]
Interacts with: FBXW7 (IP) [PMID 16713569]; CNOT2 (IP) [PMID 16713569]; UBQLN4 (IP) [PMID 16713569]; UBQLN1 (IP) [PMID 16189514, 16713569]